# GPX2, glutathione peroxidase 2 (gastrointestinal) (Macaca mulatta)

Lipid-related gene in the LIPID MAPS Proteome Database (LMP014188). Gene ID 708429.

Alternate names: glutathione peroxidase 2;
Map Location: chromosome:7